Malate dehydrogenase, mitochondrial (gene MDH2, UniProt Q32LG3, BMDBP00616)

Organism: Bos taurus
Type: enzyme
EC: 1.1.1.37, 1.1.1.-
General function: Energy production and conversion

Associated metabolites
Oxalacetic acid; NAD; NADH

Pathways
Gluconeogenesis (SMP0087223); Malate-Aspartate Shuttle (SMP0087204)